Secondary metabolite biosynthesis in Eutrema japonicum (Wasabi plant) (Eutrema wasabi)

Class: Secondary metabolite biosynthesis

Member: Methylthioalkylmalate synthase 1-1, chloroplastic, gene MAM1-1, UniProt P0DO77, EC 2.3.3.17
  4-methylsulfanyl-2-oxobutanoate + acetyl-CoA + H2O = 2-(2-methylsulfanyl)ethylmalate + CoA + H(+) [RHEA:25601] PMID:38614832
  Cofactors: Mn(2+), Co(2+)
  Regulation: Inhibited by EDTA, Cu(2+) and Zn(2+).
  Location: Plastid, chloroplast
  Evidence for the pathway: experimental (PMID:38614832)
Member: Methylthioalkylmalate synthase 1-2, chloroplastic, gene MAM1-2, UniProt P0DO78, EC 2.3.3.17
  4-methylsulfanyl-2-oxobutanoate + acetyl-CoA + H2O = 2-(2-methylsulfanyl)ethylmalate + CoA + H(+) [RHEA:25601] PMID:38614832
  Cofactors: Mn(2+), Fe(2+), Co(2+)
  Regulation: Inhibited by EDTA, Mg(2+), Ca(2+), Cu(2+) and Zn(2+).
  Location: Plastid, chloroplast
  Function: Determines the side chain length of aliphatic glucosinolate structures (PubMed:38614832). Involved in the biosynthesis of glucosinolate derivative natural products such as 6-(methylsulfinyl)hexylisothiocyanate (6-MSITC), a compound found in wasabi with diverse health-promoting properties (PubMed:38614832). Catalyzes the conversion of 4-methylsulfanyl-2-oxobutanoate (4-MTOB) into 2-(2-methylsulfanyl)ethylmalate (2-(2-MT)EM) (PubMed:38614832).
  Evidence for the pathway: experimental (PMID:38614832)
